# nicotinic acid
Type: metabolite

Targets:
- HCA1 receptor [HCAR1] (agonist; human; PMID 12522134)
- HCA2 receptor [HCAR2] (agonist, full agonist, selective; pEC50 6.0-7.2; human; PMID 12522134, 12563315, 12646212)
- HCA3 receptor [HCAR3] (agonist, full agonist; pEC50 4.0-6.5; human; PMID 12522134)